3alpha,7alpha-Dihydroxy-5beta-cholestanoyl-CoA (cpd02830) in ModelSEED biochemistry

formula C48H76N7O19P3S, charge -4, mass 1180.0; SMILES CC(CCCC(C)C1CCC2C3C(CC[C@]12C)[C@@]1(C)CC[C@@H](O)C[C@H]1C[C@H]3O)C(=O)SCCNC(=O)CCNC(=O)C(O)C(C)(C)COP(=O)([O-])OP(=O)([O-])OC[C@H]1O[C@@H](n2cnc3c(N)ncnc32)[C@H](O)[C@@H]1OP(=O)([O-])[O-]; InChIKey SBYLHTNKEWSLBA-CPRJDYHCSA-J

KEGG C04644; BiGG dhcholestancoa

Formed in:
- ATP + CoA + 3alpha,7alpha-Dihydroxy-5beta-cholestanate <=> PPi + AMP + 3alpha,7alpha-Dihydroxy-5beta-cholestanoyl-CoA (rxn03107, EC 6.2.1.28, 6.2.1.7)
- FADH2 + 3alpha,7alpha-Dihydroxy-5beta-cholest-24-enoyl-CoA => FAD + 3alpha,7alpha-Dihydroxy-5beta-cholestanoyl-CoA (rxn03129, EC 1.3.99.-)
Consumed in:
- CoA + 3alpha,7alpha-Dihydroxy-5beta-cholestanoyl-CoA => Propionyl-CoA + Chenodeoxycholoyl-CoA (rxn03128)
- H2O + CoA + 3alpha,7alpha-Dihydroxy-5beta-cholestanoyl-CoA => 4 H+ + Propionyl-CoA + Chenodeoxycholoyl-CoA (rxn32881, EC 2.3.1.16)